Reaction: 3'-Phosphoadenylyl sulfate + (R)-Oxamniquine <-> Adenosine 3',5'-bisphosphate + (R)-Oxamniquine sulfate (SABIO-RK)

Schistosoma haematobium: enzyme.
  (R)-Oxamniquine + 3'-Phosphoadenylyl sulfate => (R)-Oxamniquine sulfate + Adenosine 3',5'-bisphosphate
Schistosoma japonicum: enzyme.
  3'-Phosphoadenylyl sulfate + (R)-Oxamniquine => (R)-Oxamniquine sulfate + Adenosine 3',5'-bisphosphate
Schistosoma mansoni: enzyme, Smp_089320 (V9PWX7).
  (R)-Oxamniquine + 3'-Phosphoadenylyl sulfate => (R)-Oxamniquine sulfate + Adenosine 3',5'-bisphosphate